Pathway figure: Whole genome copy number analyses reveal a highly aberrant genome in TP53 mutant lung adenocarcinoma tumors
Paper: Whole genome copy number analyses reveal a highly aberrant genome in TP53 mutant lung adenocarcinoma tumors. Maria Moksnes Bjaanæs, et al. BMC Cancer. 2021;21:1089. PMC8501630, F5
Automatic matches of the figure's words to Homo sapiens gene names (unchecked): MTOR, PC, ATG13, EIF4E, INSR, TSC1, RHEB, EIF4B, TSC2, RHO, RPS6, ELF3

Caption: Ingenuity Pathway Analysis was used to identify cellular signaling pathways related to the identified cis-genes (genes with expression influenced by the copy number) in lung adenocarcinoma tumors. The mTOR pathway was one of the top signaling pathways in this analysis and the molecules colored yellow were among the genes identified as cis-genes
